Reaction: NAD+ + 1-Decanol <-> NADH + H+ + Decanal (SABIO-RK)

Homo sapiens: alcohol dehydrogenase (EC 1.1.1.1), ADH5 (P11766). Source: Hydrophobic anion activation of human liver chi chi alcohol dehydrogenase (PMID 2043614).
  1-Decanol + NAD+ => H+ + Decanal + NADH; tissue liver; cofactor Zn2+; rate law Michaelis-Menten; pH 10, 25 °C; kcat/Km(1-Decanol) 2500 M^-1 s^-1, kcat 0.6667 s^-1, concentration(NAD+) 0.0025 M, Km(1-Decanol) 0.00018 M